Compound: (+)-endo-beta-Bergamotene
KEGG compound C19737

Properties
Formula: C15H24
Exact mass: 204.1878
Mol weight: 204.3511

Reactions
2-cis,6-cis-Farnesyl diphosphate <=> (+)-endo-beta-Bergamotene + Diphosphate (R09609, EC 4.2.3.53)

Classification
Phytochemical compounds > Terpenoids > Sesquiterpenoids (C15) > Bisabolanes

Cross-references
CAS: 6895-56-3
PubChem: 135626204
ChEBI: 61678
